Tetradecanoylphorbol Acetate (part 13 of 18)
Oryctolagus cuniculus, Comparative Toxicogenomics Database, MeSH D013755

- [Tetradecanoylphorbol Acetate co-treated with Ionomycin] affects the expression of PRDM1 mRNA (PMID 25613284)
- [Tetradecanoylphorbol Acetate co-treated with Ionomycin] results in increased expression of PRDM13 mRNA (PMID 25613284)
- [Tetradecanoylphorbol Acetate co-treated with Ionomycin] results in decreased expression of PRDM2 mRNA (PMID 25613284)
- [Tetradecanoylphorbol Acetate co-treated with Ionomycin] results in increased expression of PRDX3 mRNA (PMID 25613284)
- [Tetradecanoylphorbol Acetate co-treated with Ionomycin] results in increased expression of PRDX4 mRNA (PMID 25613284)
- [Tetradecanoylphorbol Acetate co-treated with Ionomycin] results in increased expression of PRELID2 mRNA (PMID 25613284)
- [Tetradecanoylphorbol Acetate co-treated with Ionomycin] results in increased expression of PREP mRNA (PMID 25613284)
- [Tetradecanoylphorbol Acetate co-treated with Ionomycin] affects the expression of PRF1 mRNA (PMID 25613284)
- [Tetradecanoylphorbol Acetate co-treated with Ionomycin] results in decreased expression of PRG2 mRNA (PMID 25613284)
- [Tetradecanoylphorbol Acetate co-treated with Ionomycin] results in decreased expression of PRG3 mRNA (PMID 25613284)
- [Tetradecanoylphorbol Acetate co-treated with Ionomycin] results in decreased expression of PRG4 mRNA (PMID 25613284)
- [Tetradecanoylphorbol Acetate co-treated with Ionomycin] results in increased expression of PRIM1 mRNA (PMID 25613284)
- [Tetradecanoylphorbol Acetate co-treated with Ionomycin] results in decreased expression of PRKACB mRNA (PMID 25613284)
- [Tetradecanoylphorbol Acetate co-treated with Ionomycin] results in decreased expression of PRKAG2 mRNA (PMID 25613284)
- [Tetradecanoylphorbol Acetate co-treated with Ionomycin] results in increased expression of PRKAR2A mRNA (PMID 25613284)
- [Tetradecanoylphorbol Acetate co-treated with Ionomycin] results in increased expression of PRKAR2B mRNA (PMID 25613284)
- [Tetradecanoylphorbol Acetate co-treated with Ionomycin] results in decreased expression of PRKCB mRNA (PMID 25613284)
- [Tetradecanoylphorbol Acetate co-treated with Ionomycin] results in decreased expression of PRKCD mRNA (PMID 25613284)
- [Tetradecanoylphorbol Acetate co-treated with Ionomycin] results in decreased expression of PRKCE mRNA (PMID 25613284)
- [Tetradecanoylphorbol Acetate co-treated with Ionomycin] results in decreased expression of PRKCG mRNA (PMID 25613284)
- [Tetradecanoylphorbol Acetate co-treated with Ionomycin] results in decreased expression of PRKCH mRNA (PMID 25613284)
- [Tetradecanoylphorbol Acetate co-treated with Ionomycin] results in decreased expression of PRKD2 mRNA (PMID 25613284)
- [Tetradecanoylphorbol Acetate co-treated with Ionomycin] results in decreased expression of PRKRA mRNA (PMID 25613284)
- [Tetradecanoylphorbol Acetate co-treated with Ionomycin] results in increased expression of PRMT1 mRNA (PMID 25613284)
- [Tetradecanoylphorbol Acetate co-treated with Ionomycin] results in decreased expression of PRMT2 mRNA (PMID 25613284)
- [Tetradecanoylphorbol Acetate co-treated with Ionomycin] results in increased expression of PRMT3 mRNA (PMID 25613284)
- [Tetradecanoylphorbol Acetate co-treated with Ionomycin] results in increased expression of PRMT5 mRNA (PMID 25613284)
- [Tetradecanoylphorbol Acetate co-treated with Ionomycin] results in increased expression of PRMT7 mRNA (PMID 25613284)
- [Tetradecanoylphorbol Acetate co-treated with Ionomycin] results in decreased expression of PRMT9 mRNA (PMID 25613284)
- [Tetradecanoylphorbol Acetate co-treated with Ionomycin] affects the expression of PROK2 mRNA (PMID 25613284)
- [Tetradecanoylphorbol Acetate co-treated with Ionomycin] results in increased expression of PRPF3 mRNA (PMID 25613284)
- [Tetradecanoylphorbol Acetate co-treated with Ionomycin] results in increased expression of PRPF31 mRNA (PMID 25613284)
- [Tetradecanoylphorbol Acetate co-treated with Ionomycin] results in increased expression of PRPF40A mRNA (PMID 25613284)
- [Tetradecanoylphorbol Acetate co-treated with Ionomycin] affects the expression of PRR11 mRNA (PMID 25613284)
- [Tetradecanoylphorbol Acetate co-treated with Ionomycin] results in decreased expression of PRR13 mRNA (PMID 25613284)
- [Tetradecanoylphorbol Acetate co-treated with Ionomycin] results in decreased expression of PRR15 mRNA (PMID 25613284)
- [Tetradecanoylphorbol Acetate co-treated with Ionomycin] results in decreased expression of PRR16 mRNA (PMID 25613284)
- [Tetradecanoylphorbol Acetate co-treated with Ionomycin] results in decreased expression of PRRC2B mRNA (PMID 25613284)
- [Tetradecanoylphorbol Acetate co-treated with Ionomycin] results in increased expression of PRRG4 mRNA (PMID 25613284)
- [Tetradecanoylphorbol Acetate co-treated with Ionomycin] results in decreased expression of PRTG mRNA (PMID 25613284)
- [Tetradecanoylphorbol Acetate co-treated with Ionomycin] results in increased expression of PRXL2A mRNA (PMID 25613284)
- [Tetradecanoylphorbol Acetate co-treated with Ionomycin] results in decreased expression of PSAP mRNA (PMID 25613284)
- [Tetradecanoylphorbol Acetate co-treated with Ionomycin] results in increased expression of PSAT1 mRNA (PMID 25613284)
- [Tetradecanoylphorbol Acetate co-treated with Ionomycin] results in decreased expression of PSEN1 mRNA (PMID 25613284)
- [Tetradecanoylphorbol Acetate co-treated with Ionomycin] results in decreased expression of PSEN2 mRNA (PMID 25613284)
- [Tetradecanoylphorbol Acetate co-treated with Ionomycin] results in decreased expression of PSENEN mRNA (PMID 25613284)
- [Tetradecanoylphorbol Acetate co-treated with Ionomycin] results in decreased expression of PSIP1 mRNA (PMID 25613284)
- [Tetradecanoylphorbol Acetate co-treated with Ionomycin] results in decreased expression of PSKH1 mRNA (PMID 25613284)
- [Tetradecanoylphorbol Acetate co-treated with Ionomycin] results in increased expression of PSMA2 mRNA (PMID 25613284)
- [Tetradecanoylphorbol Acetate co-treated with Ionomycin] results in increased expression of PSMA3 mRNA (PMID 25613284)
- [Tetradecanoylphorbol Acetate co-treated with Ionomycin] results in increased expression of PSMA4 mRNA (PMID 25613284)
- [Tetradecanoylphorbol Acetate co-treated with Ionomycin] results in increased expression of PSMA5 mRNA (PMID 25613284)
- [Tetradecanoylphorbol Acetate co-treated with Ionomycin] results in increased expression of PSMA6 mRNA (PMID 25613284)
- [Tetradecanoylphorbol Acetate co-treated with Ionomycin] results in increased expression of PSMA7 mRNA (PMID 25613284)
- [Tetradecanoylphorbol Acetate co-treated with Ionomycin] results in increased expression of PSMB1 mRNA (PMID 25613284)
- [Tetradecanoylphorbol Acetate co-treated with Ionomycin] results in decreased expression of PSMB10 mRNA (PMID 25613284)
- [Tetradecanoylphorbol Acetate co-treated with Ionomycin] results in increased expression of PSMB2 mRNA (PMID 25613284)
- [Tetradecanoylphorbol Acetate co-treated with Ionomycin] results in increased expression of PSMB3 mRNA (PMID 25613284)
- [Tetradecanoylphorbol Acetate co-treated with Ionomycin] results in increased expression of PSMB4 mRNA (PMID 25613284)
- [Tetradecanoylphorbol Acetate co-treated with Ionomycin] results in increased expression of PSMB5 mRNA (PMID 25613284)
- [Tetradecanoylphorbol Acetate co-treated with Ionomycin] results in decreased expression of PSMB8 mRNA (PMID 25613284)
- [Tetradecanoylphorbol Acetate co-treated with Ionomycin] affects the expression of PSMB9 mRNA (PMID 25613284)
- [Tetradecanoylphorbol Acetate co-treated with Ionomycin] results in increased expression of PSMC3IP mRNA (PMID 25613284)
- [Tetradecanoylphorbol Acetate co-treated with Ionomycin] results in increased expression of PSMC4 mRNA (PMID 25613284)
- [Tetradecanoylphorbol Acetate co-treated with Ionomycin] results in increased expression of PSMC6 mRNA (PMID 25613284)
- [Tetradecanoylphorbol Acetate co-treated with Ionomycin] results in increased expression of PSMD11 mRNA (PMID 25613284)
- [Tetradecanoylphorbol Acetate co-treated with Ionomycin] results in increased expression of PSMD12 mRNA (PMID 25613284)
- [Tetradecanoylphorbol Acetate co-treated with Ionomycin] results in increased expression of PSMD14 mRNA (PMID 25613284)
- [Tetradecanoylphorbol Acetate co-treated with Ionomycin] results in increased expression of PSMD2 mRNA (PMID 25613284)
- [Tetradecanoylphorbol Acetate co-treated with Ionomycin] results in increased expression of PSMD3 mRNA (PMID 25613284)
- [Tetradecanoylphorbol Acetate co-treated with Ionomycin] results in increased expression of PSMD5 mRNA (PMID 25613284)
- [Tetradecanoylphorbol Acetate co-treated with Ionomycin] results in increased expression of PSMD6 mRNA (PMID 25613284)
- [Tetradecanoylphorbol Acetate co-treated with Ionomycin] results in increased expression of PSMD7 mRNA (PMID 25613284)
- [Tetradecanoylphorbol Acetate co-treated with Ionomycin] results in decreased expression of PSME1 mRNA (PMID 25613284)
- [Tetradecanoylphorbol Acetate co-treated with Ionomycin] results in decreased expression of PSME2 mRNA (PMID 25613284)
- [Tetradecanoylphorbol Acetate co-treated with Ionomycin] results in decreased expression of PSME3IP1 mRNA (PMID 25613284)
- [Tetradecanoylphorbol Acetate co-treated with Ionomycin] results in increased expression of PSMG1 mRNA (PMID 25613284)
- [Tetradecanoylphorbol Acetate co-treated with Ionomycin] results in increased expression of PSMG2 mRNA (PMID 25613284)
- [Tetradecanoylphorbol Acetate co-treated with Ionomycin] results in increased expression of PSMG4 mRNA (PMID 25613284)
- [Tetradecanoylphorbol Acetate co-treated with Ionomycin] results in increased expression of PSORS1C2 mRNA (PMID 25613284)
- [Tetradecanoylphorbol Acetate co-treated with Ionomycin] results in decreased expression of PSTPIP1 mRNA (PMID 25613284)
- [Tetradecanoylphorbol Acetate co-treated with Ionomycin] results in decreased expression of PSTPIP2 mRNA (PMID 25613284)
- [Tetradecanoylphorbol Acetate co-treated with Ionomycin] results in decreased expression of PTAFR mRNA (PMID 25613284)
- [Tetradecanoylphorbol Acetate co-treated with Ionomycin] results in increased expression of PTCD1 mRNA (PMID 25613284)
- [Tetradecanoylphorbol Acetate co-treated with Ionomycin] results in decreased expression of PTEN mRNA (PMID 25613284)
- [Tetradecanoylphorbol Acetate co-treated with Ionomycin] results in decreased expression of PTER mRNA (PMID 25613284)
- [Tetradecanoylphorbol Acetate co-treated with Ionomycin] results in decreased expression of PTGER4 mRNA (PMID 25613284)
- [Tetradecanoylphorbol Acetate co-treated with Ionomycin] results in decreased expression of PTGFRN mRNA (PMID 25613284)
- [Tetradecanoylphorbol Acetate co-treated with Ionomycin] results in increased expression of PTGIR mRNA (PMID 25613284)
- [Tetradecanoylphorbol Acetate co-treated with Ionomycin] results in decreased expression of PTGR1 mRNA (PMID 25613284)
- [Tetradecanoylphorbol Acetate co-treated with Ionomycin] results in increased expression of PTGR2 mRNA (PMID 25613284)
- [Tetradecanoylphorbol Acetate co-treated with Ionomycin] results in increased expression of PTGR3 mRNA (PMID 25613284)
- Dactinomycin inhibits the reaction [Tetradecanoylphorbol Acetate results in increased expression of PTGS2 mRNA] (PMID 9375567)
- [Tetradecanoylphorbol Acetate co-treated with Ionomycin] results in increased expression of PTHLH mRNA (PMID 25613284)
- [Tetradecanoylphorbol Acetate co-treated with Ionomycin] results in decreased expression of PTK2B mRNA (PMID 25613284)
- [Tetradecanoylphorbol Acetate co-treated with Ionomycin] results in increased expression of PTP4A1 mRNA (PMID 25613284)
- [Tetradecanoylphorbol Acetate co-treated with Ionomycin] results in increased expression of PTPDC1 mRNA (PMID 25613284)
- [Tetradecanoylphorbol Acetate co-treated with Ionomycin] results in increased expression of PTPN1 mRNA (PMID 25613284)
- [Tetradecanoylphorbol Acetate co-treated with Ionomycin] results in increased expression of PTPN11 mRNA (PMID 25613284)
- [Tetradecanoylphorbol Acetate co-treated with Ionomycin] results in decreased expression of PTPN12 mRNA (PMID 25613284)
- [Tetradecanoylphorbol Acetate co-treated with Ionomycin] results in decreased expression of PTPN18 mRNA (PMID 25613284)
- [Tetradecanoylphorbol Acetate co-treated with Ionomycin] results in increased expression of PTPN2 mRNA (PMID 25613284)
- [Tetradecanoylphorbol Acetate co-treated with Ionomycin] affects the expression of PTPN23 mRNA (PMID 25613284)
- [Tetradecanoylphorbol Acetate co-treated with Ionomycin] results in decreased expression of PTPN7 mRNA (PMID 25613284)
- [Tetradecanoylphorbol Acetate co-treated with Ionomycin] results in decreased expression of PTPN9 mRNA (PMID 25613284)
- [Tetradecanoylphorbol Acetate co-treated with Ionomycin] results in decreased expression of PTPRA mRNA (PMID 25613284)
- [Tetradecanoylphorbol Acetate co-treated with Ionomycin] results in decreased expression of PTPRC mRNA (PMID 25613284)
- [Tetradecanoylphorbol Acetate co-treated with Ionomycin] results in decreased expression of PTPRJ mRNA (PMID 25613284)
- [Tetradecanoylphorbol Acetate co-treated with Ionomycin] results in increased expression of PTPRK mRNA (PMID 25613284)
- [Tetradecanoylphorbol Acetate co-treated with Ionomycin] results in increased expression of PTRH1 mRNA (PMID 25613284)
- [Tetradecanoylphorbol Acetate co-treated with Ionomycin] results in increased expression of PTRH2 mRNA (PMID 25613284)
- [Tetradecanoylphorbol Acetate co-treated with Ionomycin] results in decreased expression of PTS mRNA (PMID 25613284)
- [Tetradecanoylphorbol Acetate co-treated with Ionomycin] affects the expression of PTTG1IP mRNA (PMID 25613284)
- [Tetradecanoylphorbol Acetate co-treated with Ionomycin] results in decreased expression of PTX3 mRNA (PMID 25613284)
- [Tetradecanoylphorbol Acetate co-treated with Ionomycin] results in decreased expression of PURA mRNA (PMID 25613284)
- [Tetradecanoylphorbol Acetate co-treated with Ionomycin] results in increased expression of PURB mRNA (PMID 25613284)
- [Tetradecanoylphorbol Acetate co-treated with Ionomycin] results in increased expression of PUS1 mRNA (PMID 25613284)
- [Tetradecanoylphorbol Acetate co-treated with Ionomycin] results in increased expression of PWP1 mRNA (PMID 25613284)
- [Tetradecanoylphorbol Acetate co-treated with Ionomycin] results in decreased expression of PXK mRNA (PMID 25613284)
- [Tetradecanoylphorbol Acetate co-treated with Ionomycin] results in increased expression of PYCR2 mRNA (PMID 25613284)
- [Tetradecanoylphorbol Acetate co-treated with Ionomycin] results in decreased expression of PYGB mRNA (PMID 25613284)
- [Tetradecanoylphorbol Acetate co-treated with Ionomycin] results in decreased expression of PYGL mRNA (PMID 25613284)
- [Tetradecanoylphorbol Acetate co-treated with Ionomycin] results in increased expression of PYROXD1 mRNA (PMID 25613284)
- [Tetradecanoylphorbol Acetate co-treated with Ionomycin] results in increased expression of PYY mRNA (PMID 25613284)
- [Tetradecanoylphorbol Acetate co-treated with Ionomycin] results in increased expression of QSER1 mRNA (PMID 25613284)
- [Tetradecanoylphorbol Acetate co-treated with Ionomycin] results in increased expression of QTRT2 mRNA (PMID 25613284)
- [Tetradecanoylphorbol Acetate co-treated with Ionomycin] results in decreased expression of R3HCC1L mRNA (PMID 25613284)
- [Tetradecanoylphorbol Acetate co-treated with Ionomycin] affects the expression of RAB11FIP1 mRNA (PMID 25613284)
- [Tetradecanoylphorbol Acetate co-treated with Ionomycin] results in increased expression of RAB11FIP2 mRNA (PMID 25613284)
- [Tetradecanoylphorbol Acetate co-treated with Ionomycin] results in increased expression of RAB11FIP4 mRNA (PMID 25613284)
- [Tetradecanoylphorbol Acetate co-treated with Ionomycin] results in decreased expression of RAB13 mRNA (PMID 25613284)
- [Tetradecanoylphorbol Acetate co-treated with Ionomycin] results in decreased expression of RAB18 mRNA (PMID 25613284)
- [Tetradecanoylphorbol Acetate co-treated with Ionomycin] results in increased expression of RAB21 mRNA (PMID 25613284)
- [Tetradecanoylphorbol Acetate co-treated with Ionomycin] results in decreased expression of RAB25 mRNA (PMID 25613284)
- [Tetradecanoylphorbol Acetate co-treated with Ionomycin] results in decreased expression of RAB27A mRNA (PMID 25613284)
- [Tetradecanoylphorbol Acetate co-treated with Ionomycin] affects the expression of RAB30 mRNA (PMID 25613284)
- [Tetradecanoylphorbol Acetate co-treated with Ionomycin] results in decreased expression of RAB37 mRNA (PMID 25613284)
- [Tetradecanoylphorbol Acetate co-treated with Ionomycin] results in decreased expression of RAB44 mRNA (PMID 25613284)
- [Tetradecanoylphorbol Acetate co-treated with Ionomycin] results in decreased expression of RAB4A mRNA (PMID 25613284)
- [Tetradecanoylphorbol Acetate co-treated with Ionomycin] results in decreased expression of RAB5B mRNA (PMID 25613284)
- [Tetradecanoylphorbol Acetate co-treated with Ionomycin] results in decreased expression of RAB5C mRNA (PMID 25613284)
- [Tetradecanoylphorbol Acetate co-treated with Ionomycin] results in decreased expression of RAB8B mRNA (PMID 25613284)
- [Tetradecanoylphorbol Acetate co-treated with Ionomycin] results in increased expression of RABEPK mRNA (PMID 25613284)
- [Tetradecanoylphorbol Acetate co-treated with Ionomycin] results in increased expression of RABGGTB mRNA (PMID 25613284)
- [Tetradecanoylphorbol Acetate co-treated with Ionomycin] results in decreased expression of RAC2 mRNA (PMID 25613284)
- [Tetradecanoylphorbol Acetate co-treated with Ionomycin] results in increased expression of RACK1 mRNA (PMID 25613284)
- [Tetradecanoylphorbol Acetate co-treated with Ionomycin] results in increased expression of RAD1 mRNA (PMID 25613284)
- [Tetradecanoylphorbol Acetate co-treated with Ionomycin] results in increased expression of RAD18 mRNA (PMID 25613284)
- [Tetradecanoylphorbol Acetate co-treated with Ionomycin] affects the expression of RAD50 mRNA (PMID 25613284)
- [Tetradecanoylphorbol Acetate co-treated with Ionomycin] results in increased expression of RAD51 mRNA (PMID 25613284)
- [Tetradecanoylphorbol Acetate co-treated with Ionomycin] results in increased expression of RAD51AP1 mRNA (PMID 25613284)
- [Tetradecanoylphorbol Acetate co-treated with Ionomycin] results in increased expression of RAD54B mRNA (PMID 25613284)
- [Tetradecanoylphorbol Acetate co-treated with Ionomycin] results in increased expression of RAD54L2 mRNA (PMID 25613284)
- [Tetradecanoylphorbol Acetate co-treated with Ionomycin] results in decreased expression of RAI14 mRNA (PMID 25613284)
- [Tetradecanoylphorbol Acetate co-treated with Ionomycin] results in decreased expression of RALGAPA2 mRNA (PMID 25613284)
- [Tetradecanoylphorbol Acetate co-treated with Ionomycin] results in increased expression of RALGAPB mRNA (PMID 25613284)
- [Tetradecanoylphorbol Acetate co-treated with Ionomycin] results in decreased expression of RAMP1 mRNA (PMID 25613284)
- [Tetradecanoylphorbol Acetate co-treated with Ionomycin] results in increased expression of RANGAP1 mRNA (PMID 25613284)
- [Tetradecanoylphorbol Acetate co-treated with Ionomycin] results in increased expression of RAP1B mRNA (PMID 25613284)
- [Tetradecanoylphorbol Acetate co-treated with Ionomycin] results in decreased expression of RAP2B mRNA (PMID 25613284)
- [Tetradecanoylphorbol Acetate co-treated with Ionomycin] results in increased expression of RAPH1 mRNA (PMID 25613284)
- [Tetradecanoylphorbol Acetate co-treated with Ionomycin] results in increased expression of RARS1 mRNA (PMID 25613284)
- [Tetradecanoylphorbol Acetate co-treated with Ionomycin] results in decreased expression of RARS2 mRNA (PMID 25613284)
- [Tetradecanoylphorbol Acetate co-treated with Ionomycin] results in increased expression of RASGEF1B mRNA (PMID 25613284)
- [Tetradecanoylphorbol Acetate co-treated with Ionomycin] results in decreased expression of RASGRP2 mRNA (PMID 25613284)
- [Tetradecanoylphorbol Acetate co-treated with Ionomycin] results in decreased expression of RASGRP3 mRNA (PMID 25613284)
- [Tetradecanoylphorbol Acetate co-treated with Ionomycin] results in decreased expression of RASGRP4 mRNA (PMID 25613284)
- [Tetradecanoylphorbol Acetate co-treated with Ionomycin] affects the expression of RASL11A mRNA (PMID 25613284)
- [Tetradecanoylphorbol Acetate co-treated with Ionomycin] results in decreased expression of RASSF2 mRNA (PMID 25613284)
- [Tetradecanoylphorbol Acetate co-treated with Ionomycin] results in decreased expression of RASSF4 mRNA (PMID 25613284)
- [Tetradecanoylphorbol Acetate co-treated with Ionomycin] results in decreased expression of RASSF5 mRNA (PMID 25613284)
- [Tetradecanoylphorbol Acetate co-treated with Ionomycin] results in increased expression of RASSF8 mRNA (PMID 25613284)
- [Tetradecanoylphorbol Acetate co-treated with Ionomycin] results in decreased expression of RAVER1 mRNA (PMID 25613284)
- [Tetradecanoylphorbol Acetate co-treated with Ionomycin] results in decreased expression of RB1 mRNA (PMID 25613284)
- [Tetradecanoylphorbol Acetate co-treated with Ionomycin] results in decreased expression of RB1CC1 mRNA (PMID 25613284)
- [Tetradecanoylphorbol Acetate co-treated with Ionomycin] results in decreased expression of RBCK1 mRNA (PMID 25613284)
- [Tetradecanoylphorbol Acetate co-treated with Ionomycin] results in increased expression of RBKS mRNA (PMID 25613284)
- [Tetradecanoylphorbol Acetate co-treated with Ionomycin] results in decreased expression of RBL2 mRNA (PMID 25613284)
- [Tetradecanoylphorbol Acetate co-treated with Ionomycin] results in increased expression of RBM15B mRNA (PMID 25613284)
- [Tetradecanoylphorbol Acetate co-treated with Ionomycin] results in increased expression of RBM17 mRNA (PMID 25613284)
- [Tetradecanoylphorbol Acetate co-treated with Ionomycin] results in increased expression of RBM19 mRNA (PMID 25613284)
- [Tetradecanoylphorbol Acetate co-treated with Ionomycin] results in decreased expression of RBM23 mRNA (PMID 25613284)
- [Tetradecanoylphorbol Acetate co-treated with Ionomycin] results in decreased expression of RBM26 mRNA (PMID 25613284)
- [Tetradecanoylphorbol Acetate co-treated with Ionomycin] results in increased expression of RBM28 mRNA (PMID 25613284)
- [Tetradecanoylphorbol Acetate co-treated with Ionomycin] results in decreased expression of RBM33 mRNA (PMID 25613284)
- [Tetradecanoylphorbol Acetate co-treated with Ionomycin] results in increased expression of RBM34 mRNA (PMID 25613284)
- [Tetradecanoylphorbol Acetate co-treated with Ionomycin] results in decreased expression of RBM47 mRNA (PMID 25613284)
- [Tetradecanoylphorbol Acetate co-treated with Ionomycin] results in decreased expression of RBM5 mRNA (PMID 25613284)
- [Tetradecanoylphorbol Acetate co-treated with Ionomycin] results in increased expression of RBM8A mRNA (PMID 25613284)
- [Tetradecanoylphorbol Acetate co-treated with Ionomycin] results in decreased expression of RBMS1 mRNA (PMID 25613284)
- [Tetradecanoylphorbol Acetate co-treated with Ionomycin] results in decreased expression of RBP4 mRNA (PMID 25613284)
- [Tetradecanoylphorbol Acetate co-treated with Ionomycin] results in increased expression of RBPJ mRNA (PMID 25613284)
- [Tetradecanoylphorbol Acetate co-treated with Ionomycin] results in decreased expression of RBPMS mRNA (PMID 25613284)
- [Tetradecanoylphorbol Acetate co-treated with Ionomycin] results in increased expression of RBX1 mRNA (PMID 25613284)
- [Tetradecanoylphorbol Acetate co-treated with Ionomycin] results in increased expression of RC3H1 mRNA (PMID 25613284)
- [Tetradecanoylphorbol Acetate co-treated with Ionomycin] results in decreased expression of RC3H2 mRNA (PMID 25613284)
- [Tetradecanoylphorbol Acetate co-treated with Ionomycin] results in increased expression of RCAN1 mRNA (PMID 25613284)
- [Tetradecanoylphorbol Acetate co-treated with Ionomycin] results in decreased expression of RCAN3 mRNA (PMID 25613284)
- [Tetradecanoylphorbol Acetate co-treated with Ionomycin] results in increased expression of RCC1 mRNA (PMID 25613284)
- [Tetradecanoylphorbol Acetate co-treated with Ionomycin] results in increased expression of RCC1L mRNA (PMID 25613284)
- [Tetradecanoylphorbol Acetate co-treated with Ionomycin] results in increased expression of RCL1 mRNA (PMID 25613284)
- [Tetradecanoylphorbol Acetate co-treated with Ionomycin] results in increased expression of RCN1 mRNA (PMID 25613284)
- [Tetradecanoylphorbol Acetate co-treated with Ionomycin] results in increased expression of RCN2 mRNA (PMID 25613284)
- [Tetradecanoylphorbol Acetate co-treated with Ionomycin] results in decreased expression of RCSD1 mRNA (PMID 25613284)
- [Tetradecanoylphorbol Acetate co-treated with Ionomycin] results in increased expression of RD3 mRNA (PMID 25613284)
- [Tetradecanoylphorbol Acetate co-treated with Ionomycin] results in increased expression of RDH11 mRNA (PMID 25613284)
- [Tetradecanoylphorbol Acetate co-treated with Ionomycin] results in decreased expression of RDH8 mRNA (PMID 25613284)
- [Tetradecanoylphorbol Acetate co-treated with Ionomycin] results in increased expression of RDX mRNA (PMID 25613284)
- [Tetradecanoylphorbol Acetate co-treated with Ionomycin] results in decreased expression of REC8 mRNA (PMID 25613284)
- [Tetradecanoylphorbol Acetate co-treated with Ionomycin] results in increased expression of REEP3 mRNA (PMID 25613284)
- [Tetradecanoylphorbol Acetate co-treated with Ionomycin] results in increased expression of REEP4 mRNA (PMID 25613284)
- [Tetradecanoylphorbol Acetate co-treated with Ionomycin] results in increased expression of REL mRNA (PMID 25613284)
- [Tetradecanoylphorbol Acetate co-treated with Ionomycin] results in decreased expression of RELB mRNA (PMID 25613284)
- [Tetradecanoylphorbol Acetate co-treated with Ionomycin] results in increased expression of REM1 mRNA (PMID 25613284)
- [Tetradecanoylphorbol Acetate co-treated with Ionomycin] results in increased expression of REPS1 mRNA (PMID 25613284)
- [Tetradecanoylphorbol Acetate co-treated with Ionomycin] results in decreased expression of RESF1 mRNA (PMID 25613284)
- [Tetradecanoylphorbol Acetate co-treated with Ionomycin] results in increased expression of RETN mRNA (PMID 25613284)
- [Tetradecanoylphorbol Acetate co-treated with Ionomycin] results in decreased expression of RETREG1 mRNA (PMID 25613284)
- [Tetradecanoylphorbol Acetate co-treated with Ionomycin] results in decreased expression of RETREG2 mRNA (PMID 25613284)
- [Tetradecanoylphorbol Acetate co-treated with Ionomycin] results in decreased expression of RETREG3 mRNA (PMID 25613284)
- [Tetradecanoylphorbol Acetate co-treated with Ionomycin] results in decreased expression of REV3L mRNA (PMID 25613284)
- [Tetradecanoylphorbol Acetate co-treated with Ionomycin] results in increased expression of RFC1 mRNA (PMID 25613284)
- [Tetradecanoylphorbol Acetate co-treated with Ionomycin] results in increased expression of RFC3 mRNA (PMID 25613284)
- [Tetradecanoylphorbol Acetate co-treated with Ionomycin] results in increased expression of RFC4 mRNA (PMID 25613284)
- [Tetradecanoylphorbol Acetate co-treated with Ionomycin] results in increased expression of RFC5 mRNA (PMID 25613284)
- [Tetradecanoylphorbol Acetate co-treated with Ionomycin] affects the expression of RFESD mRNA (PMID 25613284)
- [Tetradecanoylphorbol Acetate co-treated with Ionomycin] results in decreased expression of RFLNB mRNA (PMID 25613284)
- [Tetradecanoylphorbol Acetate co-treated with Ionomycin] results in decreased expression of RFTN1 mRNA (PMID 25613284)
- [Tetradecanoylphorbol Acetate co-treated with Ionomycin] results in decreased expression of RFX2 mRNA (PMID 25613284)
- [Tetradecanoylphorbol Acetate co-treated with Ionomycin] results in decreased expression of RFX5 mRNA (PMID 25613284)
- [Tetradecanoylphorbol Acetate co-treated with Ionomycin] results in increased expression of RFXAP mRNA (PMID 25613284)
- [Tetradecanoylphorbol Acetate co-treated with Ionomycin] results in increased expression of RGCC mRNA (PMID 25613284)
- [Tetradecanoylphorbol Acetate co-treated with Ionomycin] results in decreased expression of RGMB mRNA (PMID 25613284)
- [Tetradecanoylphorbol Acetate co-treated with Ionomycin] results in decreased expression of RGP1 mRNA (PMID 25613284)
- [Tetradecanoylphorbol Acetate co-treated with Ionomycin] results in increased expression of RGS1 mRNA (PMID 25613284)
- [Tetradecanoylphorbol Acetate co-treated with Ionomycin] results in decreased expression of RGS10 mRNA (PMID 25613284)
- [Tetradecanoylphorbol Acetate co-treated with Ionomycin] results in decreased expression of RGS14 mRNA (PMID 25613284)
- [Tetradecanoylphorbol Acetate co-treated with Ionomycin] results in decreased expression of RGS18 mRNA (PMID 25613284)
- [Tetradecanoylphorbol Acetate co-treated with Ionomycin] results in increased expression of RGS2 mRNA (PMID 25613284)
- [Tetradecanoylphorbol Acetate co-treated with Ionomycin] results in decreased expression of RHBDD1 mRNA (PMID 25613284)
- [Tetradecanoylphorbol Acetate co-treated with Ionomycin] results in decreased expression of RHBDL3 mRNA (PMID 25613284)
- [Tetradecanoylphorbol Acetate co-treated with Ionomycin] results in increased expression of RHEB mRNA (PMID 25613284)
- [Tetradecanoylphorbol Acetate co-treated with Ionomycin] results in decreased expression of RHOH mRNA (PMID 25613284)
- [Tetradecanoylphorbol Acetate co-treated with Ionomycin] results in decreased expression of RHOU mRNA (PMID 25613284)
- [Tetradecanoylphorbol Acetate co-treated with Ionomycin] results in increased expression of RHPN2 mRNA (PMID 25613284)
- [Tetradecanoylphorbol Acetate co-treated with Ionomycin] results in decreased expression of RICTOR mRNA (PMID 25613284)
- [Tetradecanoylphorbol Acetate co-treated with Ionomycin] affects the expression of RIDA mRNA (PMID 25613284)
